A KEGG ortholog group

[Pathways]
Plant-pathogen interaction (map04626)

This ortholog is R protein MLA10.
KEGG ortholog K13475
Symbol: MLA10

[References]
Ridout CJ et al. Multiple avirulence paralogues in cereal powdery mildew fungi may contribute to parasite fitness and defeat of plant resistance. Plant Cell 18:2402-14 (2006) doi:10.1105/tpc.106.043307
Halterman DA and Wise RP. A single-amino acid substitution in the sixth leucine-rich repeat of barley MLA6 and MLA13 alleviates dependence on RAR1 for disease resistance signaling. Plant J 38:215-26 (2004) doi:10.1111/j.1365-313X.2004.02032.x
